iECUMN_1333: Glycerophospholipid Metabolism (part 1 of 2)
Organism: Escherichia coli UMN026
246 reactions and 24 genes.

1. Acyl-(acyl carrier protein):phosphate acyltransferase (C12:0) (ACPPAT120)
   Dodecanoyl-ACP (n-C12:0ACP) + H+ + Phosphate -> Acyl carrier protein + Dodecanoly-phosphate (n-C12:0)  (cytosol)
   Genes: acpP and plsX

2. Acyl-phosphate:glycerol-3-phosphate acyltransferase (C12:0) (APG3PAT120)
   Dodecanoly-phosphate (n-C12:0) + Glycerol 3-phosphate -> 1-dodecanoyl-sn-glycerol 3-phosphate + H+ + Phosphate  (cytosol)
   Genes: plsY

3. 1-tetradecanoyl-sn-glycerol 3-phosphate O-acyltransferase (n-C12:0) (AGPAT120), EC 2.3.1.51
   1-dodecanoyl-sn-glycerol 3-phosphate + Dodecanoyl-ACP (n-C12:0ACP) -> Acyl carrier protein + 1,2-didodecanoyl-sn-glycerol 3-phosphate  (cytosol)
   Genes: plsC

4. CDP-diacylglycerol synthetase (n-C12:0) (DASYN120), EC 2.7.7.41
   CTP + H+ + 1,2-didodecanoyl-sn-glycerol 3-phosphate -> CDP-1,2-didodecanoylglycerol + Diphosphate  (cytosol)
   Genes: cdsA

5. CDP-Diacylglycerol pyrophostatase (n-C12:0) (CDAPPA120), EC 3.6.1.26
   CDP-1,2-didodecanoylglycerol + H2O -> CMP + 2 H+ + 1,2-didodecanoyl-sn-glycerol 3-phosphate  (cytosol)
   Genes: cdh

6. Phosphatidate phosphatase (n-C12:0) (PAPA120)
   H2O + 1,2-didodecanoyl-sn-glycerol 3-phosphate -> 1,2-Diacyl-sn-glycerol (didodecanoyl, n-C12:0) + Phosphate  (cytosol)
   Genes: pgpB

7. Diacylglycerol kinase (n-C12:0) (DAGK120)
   1,2-Diacyl-sn-glycerol (didodecanoyl, n-C12:0) + ATP -> ADP + H+ + 1,2-didodecanoyl-sn-glycerol 3-phosphate  (cytosol)
   Genes: dgkA

8. Phosphatidylglycerol synthase (n-C12:0) (PGSA120), EC 2.7.8.5
   CDP-1,2-didodecanoylglycerol + Glycerol 3-phosphate -> CMP + H+ + Phosphatidylglycerophosphate (didodecanoyl, n-C12:0)  (cytosol)
   Genes: pgsA

9. Phosphatidylglycerol phosphate phosphatase (n-C14:0) (PGPP120), EC 3.1.3.27
   H2O + Phosphatidylglycerophosphate (didodecanoyl, n-C12:0) -> Phosphatidylglycerol (didodecanoyl, n-C12:0) + Phosphate  (cytosol)
   Genes: pgpB or pgpA

10. Lysophospholipase L2 (acyltransferase, 2-acyl-glycerophosphoethanolamine, n-C12:0) (LPLIPAL2ATE120)
   2-Acyl-sn-glycero-3-phosphoethanolamine (n-C12:0) + Phosphatidylglycerol (didodecanoyl, n-C12:0) -> Acyl phosphatidylglycerol (n-C12:0) + Sn-Glycero-3-phosphoethanolamine  (cytosol)
   Genes: pldB

11. Glycerophosphodiester phosphodiesterase (Glycerophosphoethanolamine) (GPDDA2), EC 3.1.4.46, 3.1.4.2
   Sn-Glycero-3-phosphoethanolamine + H2O -> Ethanolamine + Glycerol 3-phosphate + H+  (cytosol)
   Genes: ugpQ

12. Acyl-phosphate:glycerol-3-phosphate acyltransferase (C14:0) (APG3PAT140)
   Glycerol 3-phosphate + Tetradecanoyl-phosphate (n-C14:0) -> 1-tetradecanoyl-sn-glycerol 3-phosphate + H+ + Phosphate  (cytosol)
   Genes: plsY

13. 1-tetradecanoyl-sn-glycerol 3-phosphate O-acyltransferase (n-C14:0) (AGPAT140), EC 2.3.1.51
   1-tetradecanoyl-sn-glycerol 3-phosphate + Myristoyl-ACP (n-C14:0ACP) -> Acyl carrier protein + 1,2-ditetradecanoyl-sn-glycerol 3-phosphate  (cytosol)
   Genes: plsC

14. CDP-diacylglycerol synthetase (n-C14:0) (DASYN140), EC 2.7.7.41
   CTP + H+ + 1,2-ditetradecanoyl-sn-glycerol 3-phosphate -> CDP-1,2-ditetradecanoylglycerol + Diphosphate  (cytosol)
   Genes: cdsA

15. CDP-Diacylglycerol pyrophostatase (n-C14:0) (CDAPPA140), EC 3.6.1.26
   CDP-1,2-ditetradecanoylglycerol + H2O -> CMP + 2 H+ + 1,2-ditetradecanoyl-sn-glycerol 3-phosphate  (cytosol)
   Genes: cdh

16. Phosphatidate phosphatase (n-C14:0) (PAPA140)
   H2O + 1,2-ditetradecanoyl-sn-glycerol 3-phosphate -> 1,2-Diacyl-sn-glycerol (ditetradecanoyl, n-C14:0) + Phosphate  (cytosol)
   Genes: pgpB

17. Diacylglycerol kinase (n-C14:0) (DAGK140)
   1,2-Diacyl-sn-glycerol (ditetradecanoyl, n-C14:0) + ATP -> ADP + H+ + 1,2-ditetradecanoyl-sn-glycerol 3-phosphate  (cytosol)
   Genes: dgkA

18. Phosphatidylglycerol synthase (n-C14:0) (PGSA140)
   CDP-1,2-ditetradecanoylglycerol + Glycerol 3-phosphate -> CMP + H+ + Phosphatidylglycerophosphate (ditetradecanoyl, n-C14:0)  (cytosol)
   Genes: pgsA

19. Phosphatidylglycerol phosphate phosphatase (n-C14:0) (PGPP140)
   H2O + Phosphatidylglycerophosphate (ditetradecanoyl, n-C14:0) -> Phosphatidylglycerol (ditetradecanoyl, n-C14:0) + Phosphate  (cytosol)
   Genes: pgpB or pgpA

20. Lysophospholipase L2 (acyltransferase, 2-acyl-glycerophosphoethanolamine, n-C14:0) (LPLIPAL2ATE140)
   2-Acyl-sn-glycero-3-phosphoethanolamine (n-C14:0) + Phosphatidylglycerol (ditetradecanoyl, n-C14:0) -> Acyl phosphatidylglycerol (n-C14:0) + Sn-Glycero-3-phosphoethanolamine  (cytosol)
   Genes: pldB

21. Lysophospholipase L2 (acyltransferase, 2-acyl-glycerophosphoglycerol, n-C14:0) (LPLIPAL2ATG140)
   2-Acyl-sn-glycero-3-phosphoglycerol (n-C14:0) + Phosphatidylglycerol (ditetradecanoyl, n-C14:0) -> Acyl phosphatidylglycerol (n-C14:0) + Glycerophosphoglycerol  (cytosol)
   Genes: pldB

22. Glycerophosphodiester phosphodiesterase (Glycerophosphoglycerol) (GPDDA4), EC 3.1.4.46
   Glycerophosphoglycerol + H2O -> Glycerol 3-phosphate + Glycerol + H+  (cytosol)
   Genes: ugpQ

23. Acyl-phosphate:glycerol-3-phosphate acyltransferase (C14:1) (APG3PAT141)
   Glycerol 3-phosphate + Tetradecanoyl-phosphate (n-C14:1) -> 1-tetradec-7-enoyl-sn-glycerol 3-phosphate + H+ + Phosphate  (cytosol)
   Genes: plsY

24. 1-tetradec-7-enoyl-sn-glycerol 3-phosphate O-acyltransferase (n-C14:1) (AGPAT141), EC 2.3.1.51
   1-tetradec-7-enoyl-sn-glycerol 3-phosphate + Cis-tetradec-7-enoyl-[acyl-carrier protein] (n-C14:1) -> Acyl carrier protein + 1,2-ditetradec-7-enoyl-sn-glycerol 3-phosphate  (cytosol)
   Genes: plsC

25. CDP-diacylglycerol synthetase (n-C14:1) (DASYN141), EC 2.7.7.41
   CTP + H+ + 1,2-ditetradec-7-enoyl-sn-glycerol 3-phosphate -> CDP-1,2-ditetradec-7-enoylglycerol + Diphosphate  (cytosol)
   Genes: cdsA

26. CDP-Diacylglycerol pyrophostatase (n-C14:1) (CDAPPA141), EC 3.6.1.26
   CDP-1,2-ditetradec-7-enoylglycerol + H2O -> CMP + 2 H+ + 1,2-ditetradec-7-enoyl-sn-glycerol 3-phosphate  (cytosol)
   Genes: cdh

27. Phosphatidate phosphatase (n-C14:1) (PAPA141)
   H2O + 1,2-ditetradec-7-enoyl-sn-glycerol 3-phosphate -> 1,2-Diacyl-sn-glycerol (ditetradec-7-enoyl, n-C14:1) + Phosphate  (cytosol)
   Genes: pgpB

28. Diacylglycerol kinase (n-C14:1) (DAGK141)
   1,2-Diacyl-sn-glycerol (ditetradec-7-enoyl, n-C14:1) + ATP -> ADP + H+ + 1,2-ditetradec-7-enoyl-sn-glycerol 3-phosphate  (cytosol)
   Genes: dgkA

29. Phosphatidylglycerol synthase (n-C14:1) (PGSA141)
   CDP-1,2-ditetradec-7-enoylglycerol + Glycerol 3-phosphate -> CMP + H+ + Phosphatidylglycerophosphate (ditetradec-7-enoyl, n-C14:1)  (cytosol)
   Genes: pgsA

30. Phosphatidylglycerol phosphate phosphatase (n-C14:1) (PGPP141)
   H2O + Phosphatidylglycerophosphate (ditetradec-7-enoyl, n-C14:1) -> Phosphatidylglycerol (ditetradec-7-enoyl, n-C14:1) + Phosphate  (cytosol)
   Genes: pgpB or pgpA

31. Lysophospholipase L2 (acyltransferase, 2-acyl-glycerophosphoethanolamine, n-C14:1) (LPLIPAL2ATE141)
   2-Acyl-sn-glycero-3-phosphoethanolamine (n-C14:1) + Phosphatidylglycerol (ditetradec-7-enoyl, n-C14:1) -> Acyl phosphatidylglycerol (n-C14:1) + Sn-Glycero-3-phosphoethanolamine  (cytosol)
   Genes: pldB

32. Lysophospholipase L2 (acyltransferase, 2-acyl-glycerophosphoglycerol, n-C14:1) (LPLIPAL2ATG141)
   2-Acyl-sn-glycero-3-phosphoglycerol (n-C14:1) + Phosphatidylglycerol (ditetradec-7-enoyl, n-C14:1) -> Acyl phosphatidylglycerol (n-C14:1) + Glycerophosphoglycerol  (cytosol)
   Genes: pldB

33. Phosphatidylserine syntase (n-C14:1) (PSSA141)
   CDP-1,2-ditetradec-7-enoylglycerol + L-Serine -> CMP + H+ + Phosphatidylserine (ditetradec-7-enoyl, n-C14:1)  (cytosol)
   Genes: pssA

34. Phosphatidylserine decarboxylase (n-C14:1) (PSD141)
   H+ + Phosphatidylserine (ditetradec-7-enoyl, n-C14:1) -> CO2 + Phosphatidylethanolamine (ditetradec-7-enoyl, n-C14:1)  (cytosol)
   Genes: psd

35. Acyl-phosphate:glycerol-3-phosphate acyltransferase (C16:0) (APG3PAT160)
   Glycerol 3-phosphate + Hexadecanoyl-phosphate (n-C16:0) -> 1-hexadecanoyl-sn-glycerol 3-phosphate + H+ + Phosphate  (cytosol)
   Genes: plsY

36. 1-hexadecanoyl-sn-glycerol 3-phosphate O-acyltransferase (n-C16:0) (AGPAT160), EC 2.3.1.51
   1-hexadecanoyl-sn-glycerol 3-phosphate + Palmitoyl-ACP (n-C16:0ACP) -> Acyl carrier protein + 1,2-dihexadecanoyl-sn-glycerol 3-phosphate  (cytosol)
   Genes: plsC

37. CDP-diacylglycerol synthetase (n-C16:0) (DASYN160), EC 2.7.7.41
   CTP + H+ + 1,2-dihexadecanoyl-sn-glycerol 3-phosphate -> CDP-1,2-dihexadecanoylglycerol + Diphosphate  (cytosol)
   Genes: cdsA

38. CDP-Diacylglycerol pyrophostatase (n-C16:0) (CDAPPA160), EC 3.6.1.26
   CDP-1,2-dihexadecanoylglycerol + H2O -> CMP + 2 H+ + 1,2-dihexadecanoyl-sn-glycerol 3-phosphate  (cytosol)
   Genes: cdh

39. Phosphatidate phosphatase (n-C16:0) (PAPA160), EC 3.1.3.4
   H2O + 1,2-dihexadecanoyl-sn-glycerol 3-phosphate -> 1,2-Diacyl-sn-glycerol (dihexadecanoyl, n-C16:0) + Phosphate  (cytosol)
   Genes: pgpB

40. Diacylglycerol kinase (n-C16:0) (DAGK160), EC 2.7.1.107
   1,2-Diacyl-sn-glycerol (dihexadecanoyl, n-C16:0) + ATP -> ADP + H+ + 1,2-dihexadecanoyl-sn-glycerol 3-phosphate  (cytosol)
   Genes: dgkA

41. Phosphatidylglycerol synthase (n-C16:0) (PGSA160), EC 2.7.8.5
   CDP-1,2-dihexadecanoylglycerol + Glycerol 3-phosphate -> CMP + H+ + Phosphatidylglycerophosphate (dihexadecanoyl, n-C16:0)  (cytosol)
   Genes: pgsA

42. Phosphatidylglycerol phosphate phosphatase (n-C16:0) (PGPP160), EC 3.1.3.27
   H2O + Phosphatidylglycerophosphate (dihexadecanoyl, n-C16:0) -> Phosphatidylglycerol (dihexadecanoyl, n-C16:0) + Phosphate  (cytosol)
   Genes: pgpA or pgpB

43. Lysophospholipase L2 (acyltransferase, 2-acyl-glycerophosphoethanolamine, n-C16:0) (LPLIPAL2ATE160)
   2-Acyl-sn-glycero-3-phosphoethanolamine (n-C16:0) + Phosphatidylglycerol (dihexadecanoyl, n-C16:0) -> Acyl phosphatidylglycerol (n-C16:0) + Sn-Glycero-3-phosphoethanolamine  (cytosol)
   Genes: pldB

44. Lysophospholipase L2 (acyltransferase, 2-acyl-glycerophosphoglycerol, n-C16:0) (LPLIPAL2ATG160)
   2-Acyl-sn-glycero-3-phosphoglycerol (n-C16:0) + Phosphatidylglycerol (dihexadecanoyl, n-C16:0) -> Acyl phosphatidylglycerol (n-C16:0) + Glycerophosphoglycerol  (cytosol)
   Genes: pldB

45. Phosphatidylserine syntase (n-C16:0) (PSSA160), EC 2.7.8.8
   CDP-1,2-dihexadecanoylglycerol + L-Serine -> CMP + H+ + Phosphatidylserine (dihexadecanoyl, n-C16:0)  (cytosol)
   Genes: pssA

46. Phosphatidylserine decarboxylase (n-C16:0) (PSD160), EC 4.1.1.65
   H+ + Phosphatidylserine (dihexadecanoyl, n-C16:0) -> CO2 + Phosphatidylethanolamine (dihexadecanoyl, n-C16:0)  (cytosol)
   Genes: psd

47. Acyl-phosphate:glycerol-3-phosphate acyltransferase (C16:1) (APG3PAT161)
   Glycerol 3-phosphate + Hexadecanoyl-phosphate (n-C16:1) -> 1-hexadec-9-enoyl-sn-glycerol 3-phosphate + H+ + Phosphate  (cytosol)
   Genes: plsY

48. 1-hexadec-7-enoyl-sn-glycerol 3-phosphate O-acyltransferase (n-C16:1) (AGPAT161), EC 2.3.1.51
   1-hexadec-9-enoyl-sn-glycerol 3-phosphate + Cis-hexadec-9-enoyl-[acyl-carrier protein] (n-C16:1) -> Acyl carrier protein + 1,2-dihexadec-9-enoyl-sn-glycerol 3-phosphate  (cytosol)
   Genes: plsC

49. CDP-diacylglycerol synthetase (n-C16:1) (DASYN161), EC 2.7.7.41
   CTP + H+ + 1,2-dihexadec-9-enoyl-sn-glycerol 3-phosphate -> CDP-1,2-dihexadec-9-enoylglycerol + Diphosphate  (cytosol)
   Genes: cdsA

50. CDP-Diacylglycerol pyrophostatase (n-C16:1) (CDAPPA161), EC 3.6.1.26
   CDP-1,2-dihexadec-9-enoylglycerol + H2O -> CMP + 2 H+ + 1,2-dihexadec-9-enoyl-sn-glycerol 3-phosphate  (cytosol)
   Genes: cdh

51. Phosphatidate phosphatase (n-C16:1) (PAPA161)
   H2O + 1,2-dihexadec-9-enoyl-sn-glycerol 3-phosphate -> 1,2-Diacyl-sn-glycerol (dihexadec-9-enoyl, n-C16:1) + Phosphate  (cytosol)
   Genes: pgpB

52. Diacylglycerol kinase (n-C16:1) (DAGK161)
   1,2-Diacyl-sn-glycerol (dihexadec-9-enoyl, n-C16:1) + ATP -> ADP + H+ + 1,2-dihexadec-9-enoyl-sn-glycerol 3-phosphate  (cytosol)
   Genes: dgkA

53. Phosphatidylglycerol synthase (n-C16:1) (PGSA161), EC 2.7.8.5
   CDP-1,2-dihexadec-9-enoylglycerol + Glycerol 3-phosphate -> CMP + H+ + Phosphatidylglycerophosphate (dihexadec-9-enoyl, n-C16:1)  (cytosol)
   Genes: pgsA

54. Phosphatidylglycerol phosphate phosphatase (n-C16:1) (PGPP161), EC 3.1.3.27
   H2O + Phosphatidylglycerophosphate (dihexadec-9-enoyl, n-C16:1) -> Phosphatidylglycerol (dihexadec-9-enoyl, n-C16:1) + Phosphate  (cytosol)
   Genes: pgpB or pgpA

55. Cyclopropane fatty acid synthase (Phosphatidylglycerol, n-C16:0) (CFAS160G), EC 2.1.1.79
   2 S-Adenosyl-L-methionine + Phosphatidylglycerol (dihexadec-9-enoyl, n-C16:1) -> 2 S-Adenosyl-L-homocysteine + Cyclopropane phosphatidylglycerol (dihexadec-9,10-cyclo-anoyl, n-C16:0 cyclo) + 2 H+  (cytosol)
   Genes: cfa

56. Lysophospholipase L2 (acyltransferase, 2-acyl-glycerophosphoethanolamine, n-C16:1) (LPLIPAL2ATE161)
   2-Acyl-sn-glycero-3-phosphoethanolamine (n-C16:1) + Phosphatidylglycerol (dihexadec-9-enoyl, n-C16:1) -> Acyl phosphatidylglycerol (n-C16:1) + Sn-Glycero-3-phosphoethanolamine  (cytosol)
   Genes: pldB

57. Lysophospholipase L2 (acyltransferase, 2-acyl-glycerophosphoglycerol, n-C16:1) (LPLIPAL2ATG161)
   2-Acyl-sn-glycero-3-phosphoglycerol (n-C16:1) + Phosphatidylglycerol (dihexadec-9-enoyl, n-C16:1) -> Acyl phosphatidylglycerol (n-C16:1) + Glycerophosphoglycerol  (cytosol)
   Genes: pldB

58. Phosphatidylserine syntase (n-C16:1) (PSSA161), EC 2.7.8.8
   CDP-1,2-dihexadec-9-enoylglycerol + L-Serine -> CMP + H+ + Phosphatidylserine (dihexadec-9-enoyl, n-C16:1)  (cytosol)
   Genes: pssA

59. Phosphatidylserine decarboxylase (n-C16:1) (PSD161), EC 4.1.1.65
   H+ + Phosphatidylserine (dihexadec-9-enoyl, n-C16:1) -> CO2 + Phosphatidylethanolamine (dihexadec-9enoyl, n-C16:1)  (cytosol)
   Genes: psd

60. Cyclopropane fatty acid synthase (Phosphatidylethanolamine, n-C16:0) (CFAS160E), EC 2.1.1.79
   2 S-Adenosyl-L-methionine + Phosphatidylethanolamine (dihexadec-9enoyl, n-C16:1) -> 2 S-Adenosyl-L-homocysteine + Cyclopropane phosphatidylethanolamine (dihexadec-9,10-cyclo-anoyl, n-C16:0 cyclo) + 2 H+  (cytosol)
   Genes: cfa

61. Acyl-phosphate:glycerol-3-phosphate acyltransferase (C18:0) (APG3PAT180)
   Glycerol 3-phosphate + Octadecanoyl-phosphate (n-C18:0) -> 1-octadecanoyl-sn-glycerol 3-phosphate + H+ + Phosphate  (cytosol)
   Genes: plsY

62. 1-octadecanoyl-sn-glycerol 3-phosphate O-acyltransferase (n-C18:0) (AGPAT180), EC 2.3.1.51
   1-octadecanoyl-sn-glycerol 3-phosphate + Octadecanoyl-ACP (n-C18:0ACP) -> Acyl carrier protein + 1,2-dioctadecanoyl-sn-glycerol 3-phosphate  (cytosol)
   Genes: plsC

63. CDP-diacylglycerol synthetase (n-C18:0) (DASYN180), EC 2.7.7.41
   CTP + H+ + 1,2-dioctadecanoyl-sn-glycerol 3-phosphate -> CDP-1,2-dioctadecanoylglycerol + Diphosphate  (cytosol)
   Genes: cdsA

64. CDP-Diacylglycerol pyrophostatase (n-C18:0) (CDAPPA180), EC 3.6.1.26
   CDP-1,2-dioctadecanoylglycerol + H2O -> CMP + 2 H+ + 1,2-dioctadecanoyl-sn-glycerol 3-phosphate  (cytosol)
   Genes: cdh

65. Phosphatidate phosphatase (n-C18:0) (PAPA180)
   H2O + 1,2-dioctadecanoyl-sn-glycerol 3-phosphate -> 1,2-Diacyl-sn-glycerol (dioctadecanoyl, n-C18:0) + Phosphate  (cytosol)
   Genes: pgpB

66. Diacylglycerol kinase (n-C18:0) (DAGK180)
   1,2-Diacyl-sn-glycerol (dioctadecanoyl, n-C18:0) + ATP -> ADP + H+ + 1,2-dioctadecanoyl-sn-glycerol 3-phosphate  (cytosol)
   Genes: dgkA

67. Phosphatidylglycerol synthase (n-C18:0) (PGSA180), EC 2.7.8.5
   CDP-1,2-dioctadecanoylglycerol + Glycerol 3-phosphate -> CMP + H+ + Phosphatidylglycerophosphate (dioctadecanoyl, n-C18:0)  (cytosol)
   Genes: pgsA

68. Phosphatidylglycerol phosphate phosphatase (n-C18:0) (PGPP180), EC 3.1.3.27
   H2O + Phosphatidylglycerophosphate (dioctadecanoyl, n-C18:0) -> Phosphatidylglycerol (dioctadecanoyl, n-C18:0) + Phosphate  (cytosol)
   Genes: pgpA or pgpB

69. Lysophospholipase L2 (acyltransferase, 2-acyl-glycerophosphoethanolamine, n-C18:0) (LPLIPAL2ATE180)
   2-Acyl-sn-glycero-3-phosphoethanolamine (n-C18:0) + Phosphatidylglycerol (dioctadecanoyl, n-C18:0) -> Acyl phosphatidylglycerol (n-C18:0) + Sn-Glycero-3-phosphoethanolamine  (cytosol)
   Genes: pldB

70. Lysophospholipase L2 (acyltransferase, 2-acyl-glycerophosphoglycerol, n-C18:0) (LPLIPAL2ATG180)
   2-Acyl-sn-glycero-3-phosphoglycerol (n-C18:0) + Phosphatidylglycerol (dioctadecanoyl, n-C18:0) -> Acyl phosphatidylglycerol (n-C18:0) + Glycerophosphoglycerol  (cytosol)
   Genes: pldB

71. Phosphatidylserine syntase (n-C18:0) (PSSA180), EC 2.7.8.8
   CDP-1,2-dioctadecanoylglycerol + L-Serine -> CMP + H+ + Phosphatidylserine (dioctadecanoyl, n-C18:0)  (cytosol)
   Genes: pssA

72. Phosphatidylserine decarboxylase (n-C18:0) (PSD180), EC 4.1.1.65
   H+ + Phosphatidylserine (dioctadecanoyl, n-C18:0) -> CO2 + Phosphatidylethanolamine (dioctadecanoyl, n-C18:0)  (cytosol)
   Genes: psd

73. Acyl-phosphate:glycerol-3-phosphate acyltransferase (C18:1) (APG3PAT181)
   Glycerol 3-phosphate + Octadecanoyl-phosphate (n-C18:1) -> 1-octadec-11-enoyl-sn-glycerol 3-phosphate + H+ + Phosphate  (cytosol)
   Genes: plsY

74. 1-octadec-7-enoyl-sn-glycerol 3-phosphate O-acyltransferase (n-C18:1) (AGPAT181), EC 2.3.1.51
   1-octadec-11-enoyl-sn-glycerol 3-phosphate + Cis-octadec-11-enoyl-[acyl-carrier protein] (n-C18:1) -> Acyl carrier protein + 1,2-dioctadec-11-enoyl-sn-glycerol 3-phosphate  (cytosol)
   Genes: plsC

75. CDP-diacylglycerol synthetase (n-C18:1) (DASYN181), EC 2.7.7.41
   CTP + H+ + 1,2-dioctadec-11-enoyl-sn-glycerol 3-phosphate -> CDP-1,2-dioctadec-11-enoylglycerol + Diphosphate  (cytosol)
   Genes: cdsA

76. CDP-Diacylglycerol pyrophostatase (n-C18:1) (CDAPPA181), EC 3.6.1.26
   CDP-1,2-dioctadec-11-enoylglycerol + H2O -> CMP + 2 H+ + 1,2-dioctadec-11-enoyl-sn-glycerol 3-phosphate  (cytosol)
   Genes: cdh

77. Phosphatidate phosphatase (n-C18:1) (PAPA181)
   H2O + 1,2-dioctadec-11-enoyl-sn-glycerol 3-phosphate -> 1,2-Diacyl-sn-glycerol (dioctadec-11-enoyl, n-C18:1) + Phosphate  (cytosol)
   Genes: pgpB

78. Diacylglycerol kinase (n-C18:1) (DAGK181)
   1,2-Diacyl-sn-glycerol (dioctadec-11-enoyl, n-C18:1) + ATP -> ADP + H+ + 1,2-dioctadec-11-enoyl-sn-glycerol 3-phosphate  (cytosol)
   Genes: dgkA

79. Phosphatidylglycerol synthase (n-C18:1) (PGSA181), EC 2.7.8.5
   CDP-1,2-dioctadec-11-enoylglycerol + Glycerol 3-phosphate -> CMP + H+ + Phosphatidylglycerophosphate (dioctadec-11-enoyl, n-C18:1)  (cytosol)
   Genes: pgsA

80. Phosphatidylglycerol phosphate phosphatase (n-C18:1) (PGPP181), EC 3.1.3.27
   H2O + Phosphatidylglycerophosphate (dioctadec-11-enoyl, n-C18:1) -> Phosphatidylglycerol (dioctadec-11-enoyl, n-C18:1) + Phosphate  (cytosol)
   Genes: pgpB or pgpA

81. Cyclopropane fatty acid synthase (Phosphatidylglycerol, n-C18:0) (CFAS180G), EC 2.1.1.79
   2 S-Adenosyl-L-methionine + Phosphatidylglycerol (dioctadec-11-enoyl, n-C18:1) -> 2 S-Adenosyl-L-homocysteine + Cyclopropane phosphatidylglycerol (dioctadec-11,12-cyclo-anoyl, n-C18:0 cyclo) + 2 H+  (cytosol)
   Genes: cfa

82. Lysophospholipase L2 (acyltransferase, 2-acyl-glycerophosphoethanolamine, n-C18:1) (LPLIPAL2ATE181)
   2-Acyl-sn-glycero-3-phosphoethanolamine (n-C18:1) + Phosphatidylglycerol (dioctadec-11-enoyl, n-C18:1) -> Acyl phosphatidylglycerol (n-C18:1) + Sn-Glycero-3-phosphoethanolamine  (cytosol)
   Genes: pldB

83. Lysophospholipase L2 (acyltransferase, 2-acyl-glycerophosphoglycerol, n-C18:1) (LPLIPAL2ATG181)
   2-Acyl-sn-glycero-3-phosphoglycerol (n-C18:1) + Phosphatidylglycerol (dioctadec-11-enoyl, n-C18:1) -> Acyl phosphatidylglycerol (n-C18:1) + Glycerophosphoglycerol  (cytosol)
   Genes: pldB

84. Phosphatidylserine syntase (n-C18:1) (PSSA181), EC 2.7.8.8
   CDP-1,2-dioctadec-11-enoylglycerol + L-Serine -> CMP + H+ + Phosphatidylserine (dioctadec-11-enoyl, n-C18:1)  (cytosol)
   Genes: pssA

85. Phosphatidylserine decarboxylase (n-C18:1) (PSD181), EC 4.1.1.65
   H+ + Phosphatidylserine (dioctadec-11-enoyl, n-C18:1) -> CO2 + Phosphatidylethanolamine (dioctadec-11-enoyl, n-C18:1)  (cytosol)
   Genes: psd

86. Cyclopropane fatty acid synthase (Phosphatidylethanolamine, n-C18:0) (CFAS180E), EC 2.1.1.79
   2 S-Adenosyl-L-methionine + Phosphatidylethanolamine (dioctadec-11-enoyl, n-C18:1) -> 2 S-Adenosyl-L-homocysteine + Cyclopropane phosphatidylethanolamine (dioctadec-11,12-cyclo-anoyl, n-C18:0 cyclo) + 2 H+  (cytosol)
   Genes: cfa

87. Glycerol-3-phosphate acyltransferase (C12:0) (G3PAT120), EC 2.3.1.15
   Dodecanoyl-ACP (n-C12:0ACP) + Glycerol 3-phosphate -> 1-dodecanoyl-sn-glycerol 3-phosphate + Acyl carrier protein  (cytosol)
   Genes: acpP and plsB

88. Glycerol-3-phosphate acyltransferase (C14:0) (G3PAT140), EC 2.3.1.15
   Glycerol 3-phosphate + Myristoyl-ACP (n-C14:0ACP) -> 1-tetradecanoyl-sn-glycerol 3-phosphate + Acyl carrier protein  (cytosol)
   Genes: acpP and plsB

89. Glycerol-3-phosphate acyltransferase (C14:1) (G3PAT141), EC 2.3.1.15
   Glycerol 3-phosphate + Cis-tetradec-7-enoyl-[acyl-carrier protein] (n-C14:1) -> 1-tetradec-7-enoyl-sn-glycerol 3-phosphate + Acyl carrier protein  (cytosol)
   Genes: acpP and plsB

90. Glycerol-3-phosphate acyltransferase (C16:0) (G3PAT160), EC 2.3.1.15
   Glycerol 3-phosphate + Palmitoyl-ACP (n-C16:0ACP) -> 1-hexadecanoyl-sn-glycerol 3-phosphate + Acyl carrier protein  (cytosol)
   Genes: acpP and plsB

91. Glycerol-3-phosphate acyltransferase (C16:1) (G3PAT161), EC 2.3.1.15
   Glycerol 3-phosphate + Cis-hexadec-9-enoyl-[acyl-carrier protein] (n-C16:1) -> 1-hexadec-9-enoyl-sn-glycerol 3-phosphate + Acyl carrier protein  (cytosol)
   Genes: acpP and plsB

92. Glycerol-3-phosphate acyltransferase (C18:0) (G3PAT180), EC 2.3.1.15
   Glycerol 3-phosphate + Octadecanoyl-ACP (n-C18:0ACP) -> 1-octadecanoyl-sn-glycerol 3-phosphate + Acyl carrier protein  (cytosol)
   Genes: acpP and plsB

93. Glycerol-3-phosphate acyltransferase (C18:1) (G3PAT181), EC 2.3.1.15
   Glycerol 3-phosphate + Cis-octadec-11-enoyl-[acyl-carrier protein] (n-C18:1) -> 1-octadec-11-enoyl-sn-glycerol 3-phosphate + Acyl carrier protein  (cytosol)
   Genes: acpP and plsB

94. Phosphatidylserine syntase (n-C14:0) (PSSA140)
   CDP-1,2-ditetradecanoylglycerol + L-Serine -> CMP + H+ + Phosphatidylserine (ditetradecanoyl, n-C14:0)  (cytosol)
   Genes: pssA

95. Phosphatidylserine decarboxylase (n-C14:0) (PSD140)
   H+ + Phosphatidylserine (ditetradecanoyl, n-C14:0) -> CO2 + Phosphatidylethanolamine (ditetradecanoyl, n-C14:0)  (cytosol)
   Genes: psd

96. Lysophospholipase L2 (acyltransferase, 2-acyl-glycerophosphoglycerol, n-C12:0) (LPLIPAL2ATG120)
   2-Acyl-sn-glycero-3-phosphoglycerol (n-C12:0) + Phosphatidylglycerol (didodecanoyl, n-C12:0) -> Acyl phosphatidylglycerol (n-C12:0) + Glycerophosphoglycerol  (cytosol)
   Genes: pldB

97. Phosphatidylserine syntase (n-C12:0) (PSSA120), EC 2.7.8.8
   CDP-1,2-didodecanoylglycerol + L-Serine -> CMP + H+ + Phosphatidylserine (didodecanoyl, n-C12:0)  (cytosol)
   Genes: pssA

98. Phosphatidylserine decarboxylase (n-C12:0) (PSD120), EC 4.1.1.65
   H+ + Phosphatidylserine (didodecanoyl, n-C12:0) -> CO2 + Phosphatidylethanolamine (didodecanoyl, n-C12:0)  (cytosol)
   Genes: psd

99. Acylphosphatase (C12:0) (APH120)
   Dodecanoly-phosphate (n-C12:0) + H2O -> Dodecanoate (n-C12:0) + 2 H+ + Phosphate  (cytosol)
   Genes: yccX

100. 2-acyl-glycerophospho-ethanolamine acyltransferase (n-C12:0) (2AGPEAT120)
   2-Acyl-sn-glycero-3-phosphoethanolamine (n-C12:0) + ATP + Dodecanoate (n-C12:0) -> AMP + Phosphatidylethanolamine (didodecanoyl, n-C12:0) + Diphosphate  (cytosol)
   Genes: aas

101. 2-acyl-glycerophospho-glycerol acyltransferase (n-C12:0) (2AGPGAT120)
   2-Acyl-sn-glycero-3-phosphoglycerol (n-C12:0) + ATP + Dodecanoate (n-C12:0) -> AMP + Phosphatidylglycerol (didodecanoyl, n-C12:0) + Diphosphate  (cytosol)
   Genes: aas

102. Acyl-(acyl carrier protein):phosphate acyltransferase (C14:0) (ACPPAT140)
   H+ + Myristoyl-ACP (n-C14:0ACP) + Phosphate -> Acyl carrier protein + Tetradecanoyl-phosphate (n-C14:0)  (cytosol)
   Genes: acpP and plsX

103. Acylphosphatase (C14:0) (APH140)
   H2O + Tetradecanoyl-phosphate (n-C14:0) -> 2 H+ + Phosphate + Tetradecanoate (n-C14:0)  (cytosol)
   Genes: yccX

104. 2-acyl-glycerophospho-ethanolamine acyltransferase (n-C14:0) (2AGPEAT140)
   2-Acyl-sn-glycero-3-phosphoethanolamine (n-C14:0) + ATP + Tetradecanoate (n-C14:0) -> AMP + Phosphatidylethanolamine (ditetradecanoyl, n-C14:0) + Diphosphate  (cytosol)
   Genes: aas

105. 2-acyl-glycerophospho-glycerol acyltransferase (n-C14:0) (2AGPGAT140)
   2-Acyl-sn-glycero-3-phosphoglycerol (n-C14:0) + ATP + Tetradecanoate (n-C14:0) -> AMP + Phosphatidylglycerol (ditetradecanoyl, n-C14:0) + Diphosphate  (cytosol)
   Genes: aas

106. Acyl-(acyl carrier protein):phosphate acyltransferase (C14:1) (ACPPAT141)
   H+ + Phosphate + Cis-tetradec-7-enoyl-[acyl-carrier protein] (n-C14:1) -> Acyl carrier protein + Tetradecanoyl-phosphate (n-C14:1)  (cytosol)
   Genes: acpP and plsX

107. Acylphosphatase (C14:1) (APH141)
   H2O + Tetradecanoyl-phosphate (n-C14:1) -> 2 H+ + Phosphate + Tetradecenoate (n-C14:1)  (cytosol)
   Genes: yccX

108. 2-acyl-glycerophospho-ethanolamine acyltransferase (n-C14:1) (2AGPEAT141)
   2-Acyl-sn-glycero-3-phosphoethanolamine (n-C14:1) + ATP + Tetradecenoate (n-C14:1) -> AMP + Phosphatidylethanolamine (ditetradec-7-enoyl, n-C14:1) + Diphosphate  (cytosol)
   Genes: aas

109. 2-acyl-glycerophospho-glycerol acyltransferase (n-C14:1) (2AGPGAT141)
   2-Acyl-sn-glycero-3-phosphoglycerol (n-C14:1) + ATP + Tetradecenoate (n-C14:1) -> AMP + Phosphatidylglycerol (ditetradec-7-enoyl, n-C14:1) + Diphosphate  (cytosol)
   Genes: aas

110. Acyl-(acyl carrier protein):phosphate acyltransferase (C16:0) (ACPPAT160)
   H+ + Palmitoyl-ACP (n-C16:0ACP) + Phosphate -> Acyl carrier protein + Hexadecanoyl-phosphate (n-C16:0)  (cytosol)
   Genes: acpP and plsX

111. Acylphosphatase (C16:0) (APH160)
   H2O + Hexadecanoyl-phosphate (n-C16:0) -> 2 H+ + Hexadecanoate (n-C16:0) + Phosphate  (cytosol)
   Genes: yccX

112. 2-acyl-glycerophospho-ethanolamine acyltransferase (n-C16:0) (2AGPEAT160), EC 2.3.1.40
   2-Acyl-sn-glycero-3-phosphoethanolamine (n-C16:0) + ATP + Hexadecanoate (n-C16:0) -> AMP + Phosphatidylethanolamine (dihexadecanoyl, n-C16:0) + Diphosphate  (cytosol)
   Genes: aas

113. 2-acyl-glycerophospho-glycerol acyltransferase (n-C16:0) (2AGPGAT160)
   2-Acyl-sn-glycero-3-phosphoglycerol (n-C16:0) + ATP + Hexadecanoate (n-C16:0) -> AMP + Phosphatidylglycerol (dihexadecanoyl, n-C16:0) + Diphosphate  (cytosol)
   Genes: aas

114. Acyl-(acyl carrier protein):phosphate acyltransferase (C16:1) (ACPPAT161)
   H+ + Cis-hexadec-9-enoyl-[acyl-carrier protein] (n-C16:1) + Phosphate -> Acyl carrier protein + Hexadecanoyl-phosphate (n-C16:1)  (cytosol)
   Genes: acpP and plsX

115. Acylphosphatase (C16:1) (APH161)
   H2O + Hexadecanoyl-phosphate (n-C16:1) -> 2 H+ + Hexadecenoate (n-C16:1) + Phosphate  (cytosol)
   Genes: yccX

116. 2-acyl-glycerophospho-ethanolamine acyltransferase (n-C16:1) (2AGPEAT161)
   2-Acyl-sn-glycero-3-phosphoethanolamine (n-C16:1) + ATP + Hexadecenoate (n-C16:1) -> AMP + Phosphatidylethanolamine (dihexadec-9enoyl, n-C16:1) + Diphosphate  (cytosol)
   Genes: aas

117. 2-acyl-glycerophospho-glycerol acyltransferase (n-C16:1) (2AGPGAT161)
   2-Acyl-sn-glycero-3-phosphoglycerol (n-C16:1) + ATP + Hexadecenoate (n-C16:1) -> AMP + Phosphatidylglycerol (dihexadec-9-enoyl, n-C16:1) + Diphosphate  (cytosol)
   Genes: aas

118. Acyl-(acyl carrier protein):phosphate acyltransferase (C18:0) (ACPPAT180)
   H+ + Octadecanoyl-ACP (n-C18:0ACP) + Phosphate -> Acyl carrier protein + Octadecanoyl-phosphate (n-C18:0)  (cytosol)
   Genes: acpP and plsX

119. Acylphosphatase (C18:0) (APH180)
   H2O + Octadecanoyl-phosphate (n-C18:0) -> 2 H+ + Octadecanoate (n-C18:0) + Phosphate  (cytosol)
   Genes: yccX

120. 2-acyl-glycerophospho-ethanolamine acyltransferase (n-C18:0) (2AGPEAT180), EC 2.3.1.40
   2-Acyl-sn-glycero-3-phosphoethanolamine (n-C18:0) + ATP + Octadecanoate (n-C18:0) -> AMP + Phosphatidylethanolamine (dioctadecanoyl, n-C18:0) + Diphosphate  (cytosol)
   Genes: aas

121. 2-acyl-glycerophospho-glycerol acyltransferase (n-C18:0) (2AGPGAT180)
   2-Acyl-sn-glycero-3-phosphoglycerol (n-C18:0) + ATP + Octadecanoate (n-C18:0) -> AMP + Phosphatidylglycerol (dioctadecanoyl, n-C18:0) + Diphosphate  (cytosol)
   Genes: aas

122. Acyl-(acyl carrier protein):phosphate acyltransferase (C18:1) (ACPPAT181)
   H+ + Cis-octadec-11-enoyl-[acyl-carrier protein] (n-C18:1) + Phosphate -> Acyl carrier protein + Octadecanoyl-phosphate (n-C18:1)  (cytosol)
   Genes: acpP and plsX

123. Acylphosphatase (C18:1) (APH181)
   H2O + Octadecanoyl-phosphate (n-C18:1) -> 2 H+ + Octadecenoate (n-C18:1) + Phosphate  (cytosol)
   Genes: yccX

124. 2-acyl-glycerophospho-ethanolamine acyltransferase (n-C18:1) (2AGPEAT181)
   2-Acyl-sn-glycero-3-phosphoethanolamine (n-C18:1) + ATP + Octadecenoate (n-C18:1) -> AMP + Phosphatidylethanolamine (dioctadec-11-enoyl, n-C18:1) + Diphosphate  (cytosol)
   Genes: aas